Correlation plots for genes (absolute Pearson correlation > 0.4) that contributed to the enrichment of MAPK38 pathway in ER negative tumor and phosphocholine synthesis in ER negative normal-adjacent samples
Low dose environmental radon exposure and breast tumor gene expression. Cheng Peng, et al. BMC Cancer. 2020;20:695. PMC7385902, F3

Correlation plots for genes (absolute Pearson correlation > 0.4) that contributed to the enrichment of MAPK38 pathway in ER negative tumor and phosphocholine synthesis in ER negative normal-adjacent samples. Red: positive correlation. Blue: negative correlation. Size of nodes: proportion to the level of expression. Thickness of edges: proportions to the Pearson correlation

Possible Homo sapiens genes, matched automatically to the figure's text: ATF2, HMGN1, SLC44A4, TGFB3, CHKA, CHKB, LPIN3, TGFB2, MEF2C, MAPKAPK2, SLC44A2
Possible Mus musculus genes, matched automatically to the figure's text: Atf2, Hmgn1, Slc44a4, Tgfb3, Chka, Chkb, Lpin3, Tgfb2, Mef2c, Mapkapk2, Slc44a2
